GFI1 (Homo sapiens): relations recorded in Comparative Toxicogenomics Database
This database curates links between chemicals and genes. Its gene-to-gene pairs are inferred by rule, often only because both genes are linked to the same chemical, so the cited papers may not show a direct effect.

GFI1 has its expression controlled by TGFB1 [PMID 21768398].
GFI1 is affected by (-)-cotinine [PMID 22851337]; 17beta-estradiol [PMID 31614463]; 5-aza-2'-deoxycytidine [PMID 17330099]; Arsenic [PMID 25304211]; Licochalcone B [PMID 33647349]; Vincristine [PMID 23649840]; aflatoxin B1 [PMID 27153756]; aldehyde [PMID 25014914]; all-trans-retinoic acid [PMID 16888099, 33167477]; benzene [PMID 19162166]; benzo[a]pyrene [PMID 20106945, 22316170, 26238291, 27901495]; butanal [PMID 26079696]; cyclosporin A [PMID 25562108]; diallyl disulfide [PMID 36758788]; methotrexate [PMID 17400583]; nickel atom [PMID 24768652, 25583101]; paracetamol [PMID 26690555]; pentanal [PMID 26079696]; phorbol 13-acetate 12-myristate [PMID 16888099]; pomalidomide [PMID 15292067]; progesterone [PMID 21768398]; propanal [PMID 26079696]; tris(2-butoxyethyl) phosphate [PMID 29024780]; vorinostat [PMID 17330099].